propyl ether
Rattus norvegicus, Comparative Toxicogenomics Database, MeSH C045122

Interactions in context:
- propyl ether promotes the reaction [Carbon Tetrachloride results in increased activity of GPT protein] (PMID 8627517)
